L-lysine biosynthesis via DAP pathway in Myxococcus xanthus (strain DK1622)

Class: Amino-acid biosynthesis

Sub-pathway: (S)-tetrahydrodipicolinate from L-aspartate
Step 4 of 4: 4-hydroxy-tetrahydrodipicolinate reductase, gene dapB (MXAN_5927), UniProt Q1CZV9, EC 1.17.1.8
  (S)-2,3,4,5-tetrahydrodipicolinate + NAD(+) + H2O = (2S,4S)-4-hydroxy-2,3,4,5-tetrahydrodipicolinate + NADH + H(+) [RHEA:35323]
  (S)-2,3,4,5-tetrahydrodipicolinate + NADP(+) + H2O = (2S,4S)-4-hydroxy-2,3,4,5-tetrahydrodipicolinate + NADPH + H(+) [RHEA:35331]
  Location: Cytoplasm
  Function: Catalyzes the conversion of 4-hydroxy-tetrahydrodipicolinate (HTPA) to tetrahydrodipicolinate.
  Evidence for the pathway: by sequence model
